Diverse cellular functions of DAPK1
Death-associated protein kinase 1: a double-edged sword in health and disease. Xiuli Zhang, et al. Front Immunol. 2025;16(NA). PMC12408332, F4

The diverse cellular functions of DAPK1.This figure illustrates the complex and multifaceted roles of DAPK1 in regulating cell death, cell survival, and cell mobility. DAPK1 is a versatile inducer of apoptosis, activated by various upstream signals such as IFN-γ, TNF-α, Fas, PP2A/UNC5H2, and NDRG2. It promotes apoptosis through multiple downstream pathways, including direct phosphorylation of p53, activation of ARF, suppression of anti-apoptotic proteins (e.g., XIAP, COX-2, ICAM-1), activation of the GADD45a/JNK pathway via MDM2 regulation, and enhancement of Ca2+ influx by phosphorylating GluN2B. Additionally, DAPK1 induces autophagic cell death by phosphorylating PKD to activate Vps34 or by directly phosphorylating Beclin 1 to release Bcl-2. In contrast, DAPK1 also supports cell survival by activating mTORC1 through TSC2 phosphorylation, which stimulates p70 S6K and S6, enhancing protein synthesis. Furthermore, DAPK1 regulates cell mobility by inhibiting the integrin-mediated polarity pathway via TRIM25-mediated degradation of DDX20, suppressing EMT induced by ZEB1, and inhibiting the activity of Pin1

Text mining of the figure suggests these Homo sapiens genes: NDRG2, FAS, DAPK1, GADD45A, MDM2, XIAP, ICAM1, TSC2, TRIM25, DDX20, ZEB1, PIN1
